n-hexanal
Homo sapiens, Comparative Toxicogenomics Database, MeSH C010463

N-hexanal results in increased methylation of gene:
- ACOT9, AIRE, BMP10, CCNA1, CCNB1IP1, CD163L1, CEP85, CHD3, COX17, CSNK1A1P1, DNAAF2, GJA9-MYCBP, H2BC6, HSD17B11, JCHAIN, KCNF1, KIF7, LHFPL3, LRRC74A, MFN1, MIR128-1, MIR583, MRPS18A, MYT1, NCOR1P1, NFXL1, NMBR, NUF2, OR10Z1, PCDHA10, PCDHA9, PDE4A, PEX2, PHACTR1, PIK3C2A, PLPPR5, PRH1-PRR4, PRKACB, REG1A, RPA4, SLK, SNCA, SPINK4, STPG4, TDRKH, THUMPD3, TRIM27, TTTY5, UBXN4, UGT2B10, WDR75, ZFHX2, ZNF525 (PMID 30002397)

N-hexanal results in decreased expression of mRNA:
- B3GALT4, CA9, SLC39A5 (PMID 25014914)
- MYC, TP53 (PMID 12921975)
- HMOX1 (PMID 28947239)

N-hexanal results in increased expression of mRNA:
- ADGRE2, CYP1A1, DHRS9 (PMID 25014914)
- TNF (PMID 28947239)

N-hexanal binds to protein:
- ALDH3B1 (PMID 20699116)

N-hexanal results in decreased methylation of gene:
- C9orf57 (PMID 30002397)

N-hexanal affects the secretion of protein:
- CXCL8 (PMID 28947239)

N-hexanal results in increased secretion of protein:
- MMP9 (PMID 28947239)

Interactions in context:
- AKR1B1 protein affects the reduction of n-hexanal (PMID 11306073)
- AKR1B1 protein affects the reduction of n-hexanal analog (PMID 11306073)
- AKR1B1 protein results in increased reduction of n-hexanal (PMID 9890881)
- ALDH1A1 protein results in increased oxidation of n-hexanal (PMID 23220587)
- ALDH2 protein polymorphism affects the metabolism of n-hexanal (PMID 11744614)
- ALDH3A1 protein affects the metabolism of n-hexanal (PMID 11306050)
- ALDH3A1 protein results in decreased susceptibility to n-hexanal (PMID 11306050)
- ALDH3B1 protein results in decreased susceptibility to n-hexanal (PMID 20699116)
- ALDH7A1 protein results in decreased susceptibility to n-hexanal (PMID 21338592)

Effects on cell and tissue processes:
- n-hexanal results in decreased cell growth, in A549 Cells (PMID 30002397)
- n-hexanal affects regulation of respiratory gaseous exchange, in Lung (PMID 25108490)
